Possible Homo sapiens genes, matched automatically to the figure's text: DLL4, ARHGAP31, EOGT, RBPJ, DOCK6
Possible Mus musculus genes, matched automatically to the figure's text: Notch1, Dll4, Arhgap31, Eogt, Rbpj, Dock6

Caption: Adams–Oliver Syndrome and Notch signaling. Adams–Oliver Syndrome (AOS) is a rare inherited disorder characterized by aplasia cutis congenita of the scalp, terminal transverse limb defects, vascular anomalies, pulmonary and portal hypertension, and retinal hypervascularization. 71% of identified mutations in AOS cases have been identified in genes directly correlated to Notch signaling, therefore suggesting the crucial role of this pathway in the onset of AOS. Mutations have been registered in Notch1, DLL4, RBP-Jκ and EOGT genes, encoding, respectively, for Notch1, Delta-like 4 ligand (DLL4), Recombination Signal Binding Protein for Immunoglobulin Kappa J Region (RBP-Jκ) and EGF domain-specific O-linked N-acetylglucosamine transferase (EOGT). The identified genetic variants impact the maturation of receptors, receptor-ligand binding and interaction, and ultimately the transcription of target genes. As a consequence, these mutations cause a disruption of Notch signaling, therefore negatively impacting proliferation and differentiation of epidermal cells. The remaining 29% of AOS cases carry causative variants in ARHGAP31, encoding for the Rho GTPase-activating protein 31 (ARHGAP31), and DOCK6, encoding for guanine nucleotide exchange factor (GEF), which are not directly associated with Notch signaling. The products of these genes are regulatory proteins implied in the formation of actin cytoskeleton and are consequently involved in cell morphology, cell migration, survival and division; therefore, variants in these genes are thought to negatively regulate these fundamental processes. Pointed arrows (→) define the induction of the indicated process or associated function, while the truncated arrow (T) designates the inhibition of the described process. The dotted line (---) indicates a proposed association that still needs to be clarified.
Paper: Pleiotropic Role of Notch Signaling in Human Skin Diseases. Rossella Gratton, et al. Int J Mol Sci. 2020 Jun;21(12):4214. PMC7353046, F7
Pathway figure: Adams–Oliver Syndrome and Notch signaling
